Enzyme: phosphinothricin acetyltransferase
EC 2.3.1.183
Class: Transferases > Acyltransferases > Transferring groups other than aminoacyl groups
Systematic name: acetyl-CoA:phosphinothricin N-acetyltransferase
Also called: PAT (ambiguous); PPT acetyltransferase; Pt-N-acetyltransferase

## Reaction
* acetyl-CoA + phosphinothricin = CoA + N-acetylphosphinothricin

## Reactions in KEGG
* Demethylphosphinothricin + Acetyl-CoA <=> N-Acetyldemethylphosphinothricin + CoA (R08871)
* Acetyl-CoA + L-Phosphinothricin <=> CoA + N-Acetylphosphinothricin (R08938)

## Substrates
* acetyl-CoA; phosphinothricin

## Products
* CoA; N-acetylphosphinothricin

## Pathways
* Phosphonate and phosphinate metabolism (map00440)
* Biosynthesis of secondary metabolites (map01110)

## Comment
* The substrate phosphinothricin is used as a nonselective herbicide and is a potent inhibitor of EC 6.3.1.2, glutamine synthetase, a key enzyme of nitrogen metabolism in plants [2].

## Orthologs
* phosphinothricin acetyltransferase (pat, bar, K03823)

## History
* EC 2.3.1.183 created 2007

## References
* Botterman J et al. Characterization of phosphinothricin acetyltransferase and C-terminal enzymatically active fusion proteins. Gene 102:33-7 (1991) PMID:1864506
* Droge-Laser W et al. The Metabolites of the Herbicide L-Phosphinothricin (Glufosinate) (Identification, Stability, and Mobility in Transgenic, Herbicide-Resistant, and Untransformed Plants). Plant Physiol 105:159-166 (1994) PMID:12232195
